Fc-epsilon receptor I signaling in mast cells

Organism: Homo sapiens
Source: NCI-Nature Pathway Interaction Database fcer1pathway

Outcomes:
- regulation of mast cell degranulation: positive regulators: paxillin (PXN) {active, O4'-phospho-L-tyrosine at 31, O4'-phospho-L-tyrosine at 118, O4'-phospho-L-tyrosine at 181}
- regulation of mast cell degranulation: positive regulators: Akt1 {active}
- actin cytoskeleton reorganization: positive regulators: FAK (PTK2) {active, O4'-phospho-L-tyrosine at 397, O4'-phospho-L-tyrosine at 407, O4'-phospho-L-tyrosine at 576, O4'-phospho-L-tyrosine at 577, O4'-phospho-L-tyrosine at 861, O4'-phospho-L-tyrosine at 925}
- positive regulation of cell migration: positive regulators: S1P1 (S1PR1) {active}
- negative regulation of mast cell degranulation: positive regulators: KLRG1/SHIP
- cytokine secretion: positive regulators: NF-kappa-B/RelA {active}
- degradation: inhibitors (-): Antigen/IgE/Fc epsilon R1/LYN/SYK/WIP

Steps (the source gives no order; links and order are inferred where one step's product is used by another):

(1) Complex assembly
Inputs: Lyn [plasma membrane] + Antigen + IgE (IGHE) + Syk + Fc epsilon R1
Outputs: Antigen/IgE/Fc epsilon R1 + Antigen/IgE/Fc epsilon R1/LYN/SYK {form 1}
Where:
  Fc epsilon R1 = complex of Fc epsilon RI alpha-chain (FCER1A), Fc epsilon RI beta-chain (MS4A2), Fc epsilon RI gamma-chain (FCER1G)
  Antigen/IgE/Fc epsilon R1 = complex of Antigen, Fc epsilon RI beta-chain (MS4A2), Fc epsilon RI alpha-chain (FCER1A), IgE (IGHE), Fc epsilon RI gamma-chain (FCER1G)
  Antigen/IgE/Fc epsilon R1/LYN/SYK {form 1} = complex of Antigen, Lyn, Syk, Fc epsilon RI beta-chain (MS4A2), Fc epsilon RI alpha-chain (FCER1A), IgE (IGHE), Fc epsilon RI gamma-chain (FCER1G)
Next: step 40, step 41, step 42, step 14, step 43, step 2, step 21, step 37, step 5, step 32, step 44, step 4, step 45, step 57, step 38, step 30, step 9, step 20, step 46, step 22, step 34

(2)
Inputs: SHC/Grb2/SOS1
Outputs: SHC/Grb2/SOS1 {active}
Enzyme or catalyst: Antigen/IgE/Fc epsilon R1/LYN/SYK {form 1}
Where:
  SHC/Grb2/SOS1 = complex of Grb2, SHC (SHC1), SOS1
  SHC/Grb2/SOS1 {active} = complex of Grb2, SHC (SHC1), SOS1
Next: step 3

(3)
Inputs: HRAS/GDP {inactive} + GTP
Outputs: GDP + HRAS/GTP {active}
Enzyme or catalyst: SHC/Grb2/SOS1 {active}
Where:
  HRAS/GDP {inactive} = complex of GDP, HRAS
  HRAS/GTP {active} = complex of HRAS, GTP
Next: step 7, step 11, step 51

(4)
Inputs: VAV1
Outputs: VAV1 {active, O4'-phospho-L-tyrosine at 826}
Enzyme or catalyst: Antigen/IgE/Fc epsilon R1/LYN/SYK {form 1}
Next: step 5, step 6, step 29

(5)
Inputs: PI3K {form 2}
Outputs: PI3K {active, form 1}
Location: plasma membrane
Enzyme or catalyst: VAV1 {active, O4'-phospho-L-tyrosine at 826} | Antigen/IgE/Fc epsilon R1/LYN/SYK {form 1}
Where:
  PI3K {form 2} = complex of P110-alpha (PIK3CA), PIK3R1
  PI3K {active, form 1} = complex of P110-alpha (PIK3CA), PIK3R1
Evidence (PubMed): 11340169, 8534912
Next: step 18, step 8

(6)
Inputs: HRAS/GDP {inactive} + GTP
Outputs: GDP + HRAS/GTP {active}
Enzyme or catalyst: VAV1 {active, O4'-phospho-L-tyrosine at 826}
Next: step 7, step 11, step 51

(7)
Inputs: PI3K {form 2}
Outputs: PI3K {active, form 1}
Location: plasma membrane
Enzyme or catalyst: HRAS/GTP {active}
Next: step 18, step 8

(8) Transport
Inputs: Btk [cytoplasm]
Outputs: Btk [plasma membrane]
Enzyme or catalyst: PI3K {active, form 1} [plasma membrane]
Evidence (PubMed): 9268346, 8947047
Next: step 9

(9)
Inputs: Btk
Outputs: Btk {active, O4'-phospho-L-tyrosine at 222, O4'-phospho-L-tyrosine at 550}
Location: plasma membrane
Enzyme or catalyst: Antigen/IgE/Fc epsilon R1/LYN/SYK {form 1}
Evidence (PubMed): 8629002, 7518558
Next: step 56, step 29, step 57, step 10

(10)
Inputs: HRAS/GDP {inactive} + GTP
Outputs: GDP + HRAS/GTP {active}
Enzyme or catalyst: Btk {active, O4'-phospho-L-tyrosine at 222, O4'-phospho-L-tyrosine at 550} [plasma membrane]
Next: step 7, step 11, step 51

(11)
Inputs: PAK2
Outputs: PAK2 {active}
Enzyme or catalyst: HRAS/GTP {active}
Next: step 12

(12)
Inputs: MEKK1 (MAP3K1)
Outputs: MEKK1 (MAP3K1) {active, O-phospho-L-threonine at 1400, O-phospho-L-threonine at 1412}
Enzyme or catalyst: PAK2 {active}
Next: step 13

(13)
Inputs: MKK4 (MAP2K4)
Outputs: MKK4 (MAP2K4) {active}
Enzyme or catalyst: MEKK1 (MAP3K1) {active, O-phospho-L-threonine at 1400, O-phospho-L-threonine at 1412}
Next: step 56

(14) Complex assembly
Inputs: Antigen/IgE/Fc epsilon R1 + Fyn
Outputs: Antigen/IgE/Fc epsilon R1/Fyn
Where:
  Antigen/IgE/Fc epsilon R1/Fyn = complex of Antigen, Fyn {active}, Fc epsilon RI alpha-chain (FCER1A), Fc epsilon RI beta-chain (MS4A2), IgE (IGHE), Fc epsilon RI gamma-chain (FCER1G)
Evidence (PubMed): 12089510
Next: step 15, step 18

(15)
Inputs: PLD2
Outputs: PLD2 {active}
Enzyme or catalyst: Antigen/IgE/Fc epsilon R1/Fyn
Evidence (PubMed): 7513150, 15282299
Next: step 16

(16)
Inputs: Phosphotidylcholine
Outputs: Choline + Phosphatidic acid
Enzyme or catalyst: PLD2 {active}
Evidence (PubMed): 1384468
Next: step 17

(17)
Inputs: Phosphatidic acid
Outputs: DAG
Enzyme or catalyst: PAP-2a (PLPP1) {active}
Next: step 24

(18) Complex assembly
Inputs: SHP2 (PTPN11) + GAB2 + PI3K {active, form 1} [plasma membrane]
Outputs: GAB2/PI3K/SHP2 {active}
Enzyme or catalyst: Antigen/IgE/Fc epsilon R1/Fyn
Where:
  GAB2/PI3K/SHP2 {active} = complex of P110-alpha (PIK3CA), SHP2 (PTPN11), PIK3R1, GAB2 {active}
Next: step 19

(19)
Inputs: Akt1
Outputs: Akt1 {active}
Enzyme or catalyst: GAB2/PI3K/SHP2 {active}
Next: regulation of mast cell degranulation

(20)
Inputs: NTAL (LAT2) + Lat
Outputs: Lat {active} + NTAL (LAT2) {active}
Enzyme or catalyst: Antigen/IgE/Fc epsilon R1/LYN/SYK {form 1}
Evidence (PubMed): 11137136
Next: step 21, step 22

(21) Complex assembly
Inputs: PLCgamma1 (PLCG1) + Lat {active} + Grb2 + GADs (GAD1) + SLP76 (LCP2)
Outputs: LAT/PLCgamma1/GRB2/SLP76/GADs
Enzyme or catalyst: Antigen/IgE/Fc epsilon R1
Where:
  LAT/PLCgamma1/GRB2/SLP76/GADs = complex of PLCgamma1 (PLCG1), Lat {active}, SLP76 (LCP2), Grb2, GADs (GAD1)
Evidence (PubMed): 10811803, 12953098
Next: step 23

(22) Complex assembly
Inputs: PLCgamma1 (PLCG1) + Grb2 + NTAL (LAT2) {active} + GADs (GAD1) + SLP76 (LCP2)
Outputs: NTAL/PLCgamma1/GRB2/SLP76/GADs
Enzyme or catalyst: Antigen/IgE/Fc epsilon R1
Where:
  NTAL/PLCgamma1/GRB2/SLP76/GADs = complex of PLCgamma1 (PLCG1), NTAL (LAT2) {active}, SLP76 (LCP2), Grb2, GADs (GAD1)
Evidence (PubMed): 15477350
Next: step 23, step 29

(23)
Inputs: PI-4-5-P2
Outputs: PIP3 + DAG
Enzyme or catalyst: PLCgamma1 (PLCG1) {active, O4'-phospho-L-tyrosine at 782, O4'-phospho-L-tyrosine at 1253} | NTAL/PLCgamma1/GRB2/SLP76/GADs | LAT/PLCgamma1/GRB2/SLP76/GADs
Evidence (PubMed): 12640123
Next: step 24, step 28

(24)
Inputs: PKC beta (PRKCB)
Outputs: PKC beta (PRKCB) {active, O-phospho-L-serine at 15, O-phospho-L-threonine at 16, O-phospho-L-threonine at 313, O-phospho-L-threonine at 323, O-phospho-L-threonine at 499, O-phospho-L-threonine at 634, O-phospho-L-threonine at 641, O-phospho-L-serine at 660}
Enzyme or catalyst: DAG | Ca2+ [cytoplasm]
Inhibitors (-): SHIP
Next: step 25

(25) Complex assembly
Inputs: IKK complex {form 1} [cytoplasm]
Outputs: NEMO (IKBKG) {inactive} + IKK alpha (CHUK) + IKK beta (IKBKB) {active}
Enzyme or catalyst: PKC beta (PRKCB) {active, O-phospho-L-serine at 15, O-phospho-L-threonine at 16, O-phospho-L-threonine at 313, O-phospho-L-threonine at 323, O-phospho-L-threonine at 499, O-phospho-L-threonine at 634, O-phospho-L-threonine at 641, O-phospho-L-serine at 660}
Where:
  IKK complex {form 1} = complex of IKK alpha (CHUK), IKK beta (IKBKB), NEMO (IKBKG)
Next: step 26

(26)
Inputs: NF-kappa-B/RelA
Outputs: NF-kappa-B/RelA {active}
Location: cytoplasm
Enzyme or catalyst: IKK beta (IKBKB) {active}
Where:
  NF-kappa-B/RelA = complex of NF-kappa-B (NFKB1), RelA
  NF-kappa-B/RelA {active} = complex of NF-kappa-B (NFKB1), RelA
Next: step 27

(27) Transport
Inputs: NF-kappa-B/RelA {active} [cytoplasm]
Outputs: NF-kappa-B/RelA {active} [nucleus]
Next: cytokine secretion

(28) Transport
Inputs: Ca2+
Outputs: Ca2+ [cytoplasm]
Enzyme or catalyst: PIP3

(29)
Inputs: PLCgamma1 (PLCG1)
Outputs: PLCgamma1 (PLCG1) {active, O4'-phospho-L-tyrosine at 783, O4'-phospho-L-tyrosine at 1253}
Enzyme or catalyst: Btk {active, O4'-phospho-L-tyrosine at 222, O4'-phospho-L-tyrosine at 550} [plasma membrane] | VAV1 {active, O4'-phospho-L-tyrosine at 826} | NTAL/PLCgamma1/GRB2/SLP76/GADs
Evidence (PubMed): 9550384, 15010370

(30)
Inputs: KLRG1
Outputs: KLRG1 {active}
Enzyme or catalyst: Antigen/IgE/Fc epsilon R1/LYN/SYK {form 1}
Evidence (PubMed): 12217401
Next: step 31, step 33

(31) Complex assembly
Inputs: SHP2 (PTPN11) + KLRG1 {active}
Outputs: KLRG1/SHP2
Where:
  KLRG1/SHP2 = complex of SHP2 (PTPN11), KLRG1 {active}
Next: step 32

(32)
Inputs: Antigen/IgE/Fc epsilon R1/LYN/SYK {form 1}
Outputs: Antigen/IgE/Fc epsilon R1/LYN/SYK {form 2}
Enzyme or catalyst: KLRG1/SHP2
Where:
  Antigen/IgE/Fc epsilon R1/LYN/SYK {form 2} = complex of Antigen, Lyn, Fc epsilon RI alpha-chain (FCER1A), Fc epsilon RI beta-chain (MS4A2), IgE (IGHE), Fc epsilon RI gamma-chain (FCER1G), Syk {inactive}
Evidence (PubMed): 11465115

(33) Complex assembly
Inputs: KLRG1 {active} + SHIP
Outputs: KLRG1/SHIP
Where:
  KLRG1/SHIP = complex of KLRG1 {active}, SHIP
Evidence (PubMed): 11714805
Next: negative regulation of mast cell degranulation

(34)
Inputs: FAK (PTK2)
Outputs: FAK (PTK2) {active, O4'-phospho-L-tyrosine at 397, O4'-phospho-L-tyrosine at 407, O4'-phospho-L-tyrosine at 576, O4'-phospho-L-tyrosine at 577, O4'-phospho-L-tyrosine at 861, O4'-phospho-L-tyrosine at 925}
Enzyme or catalyst: Ca2+ [cytoplasm] | Antigen/IgE/Fc epsilon R1/LYN/SYK {form 1}
Evidence (PubMed): 10583594
Next: step 36, step 35, actin cytoskeleton reorganization

(35)
Inputs: paxillin (PXN)
Outputs: paxillin (PXN) {active, O4'-phospho-L-tyrosine at 31, O4'-phospho-L-tyrosine at 118, O4'-phospho-L-tyrosine at 181}
Enzyme or catalyst: FAK (PTK2) {active, O4'-phospho-L-tyrosine at 397, O4'-phospho-L-tyrosine at 407, O4'-phospho-L-tyrosine at 576, O4'-phospho-L-tyrosine at 577, O4'-phospho-L-tyrosine at 861, O4'-phospho-L-tyrosine at 925}
Evidence (PubMed): 7963537
Next: regulation of mast cell degranulation

(36)
Inputs: FAP1 (PTPN13)
Outputs: FAP1 (PTPN13) {active, S-phospho-L-cysteine at 2408}
Enzyme or catalyst: FAK (PTK2) {active, O4'-phospho-L-tyrosine at 397, O4'-phospho-L-tyrosine at 407, O4'-phospho-L-tyrosine at 576, O4'-phospho-L-tyrosine at 577, O4'-phospho-L-tyrosine at 861, O4'-phospho-L-tyrosine at 925}

(37) Complex assembly
Inputs: Antigen/IgE/Fc epsilon R1/LYN/SYK {form 1} + WIP (WIPF1)
Outputs: Antigen/IgE/Fc epsilon R1/LYN/SYK/WIP
Where:
  Antigen/IgE/Fc epsilon R1/LYN/SYK/WIP = complex of Antigen, Lyn, Syk, Fc epsilon RI alpha-chain (FCER1A), Fc epsilon RI beta-chain (MS4A2), WIP (WIPF1), IgE (IGHE), Fc epsilon RI gamma-chain (FCER1G)
Evidence (PubMed): 14757742
Next: degradation

(38)
Inputs: NFAT1 (NFATC2)
Outputs: NFAT1 (NFATC2) {active}
Enzyme or catalyst: Antigen/IgE/Fc epsilon R1 | Ca++ [cytoplasm]
Evidence (PubMed): 7608202
Next: step 39

(39) Gene expression
Product: Cytokine (RNA)
Positive regulators: Ca++ [cytoplasm] | NFAT1 (NFATC2) {active}
Inhibitors (-): Cyclosporin A
Evidence (PubMed): 16174756

(40)
Inputs: CBL-b (CBLB)
Outputs: CBL-b (CBLB) {active}
Enzyme or catalyst: Antigen/IgE/Fc epsilon R1/LYN/SYK {form 1}
Evidence (PubMed): 15265912, 16002993

(41)
Inputs: ITK
Outputs: ITK {active, O4'-phospho-L-tyrosine at 512}
Enzyme or catalyst: PKC (PRRT2) | Antigen/IgE/Fc epsilon R1/LYN/SYK {form 1}
Positive regulators: the process calcium-dependent protein kinase C activity
Evidence (PubMed): 7561053

(42)
Inputs: Cbl
Outputs: Cbl {active, O4'-phospho-L-tyrosine at 294, O4'-phospho-L-tyrosine at 371, O-phospho-L-serine at 669, O4'-phospho-L-tyrosine at 674, O4'-phospho-L-tyrosine at 700, O4'-phospho-L-tyrosine at 774}
Enzyme or catalyst: Antigen/IgE/Fc epsilon R1/LYN/SYK {form 1}
Evidence (PubMed): 9550384

(43)
Inputs: HS1 (HCLS1)
Outputs: HS1 (HCLS1) {active, O4'-phospho-L-tyrosine at 198, O4'-phospho-L-tyrosine at 222}
Enzyme or catalyst: Antigen/IgE/Fc epsilon R1/LYN/SYK {form 1}
Evidence (PubMed): 9550384

(44)
Inputs: Fer
Outputs: Fer {active, O4'-phospho-L-tyrosine at 714}
Enzyme or catalyst: Antigen/IgE/Fc epsilon R1/LYN/SYK {form 1}
Evidence (PubMed): 12192036

(45)
Inputs: SPHK1
Outputs: SPHK1 {active}
Enzyme or catalyst: Antigen/IgE/Fc epsilon R1/LYN/SYK {form 1}
Evidence (PubMed): 8602265

(46)
Inputs: PLA2 Group 4A (PLA2G4A)
Outputs: PLA2 Group 4A (PLA2G4A) {active}
Enzyme or catalyst: Antigen/IgE/Fc epsilon R1/LYN/SYK {form 1}
Evidence (PubMed): 7537741, 7730640

(47) Complex assembly
Inputs: FcgammaRIIB (FCGR2B) + Fc epsilon R1
Outputs: Fc epsilon R1/FcgammaRIIB
Where:
  Fc epsilon R1/FcgammaRIIB = complex of FcgammaRIIB (FCGR2B), Fc epsilon RI alpha-chain (FCER1A), Fc epsilon RI beta-chain (MS4A2), Fc epsilon RI gamma-chain (FCER1G)
Evidence (PubMed): 11970986
Next: step 48

(48) Complex assembly
Inputs: Fc epsilon R1/FcgammaRIIB + SHIP
Outputs: Fc epsilon R1/FcgammaRIIB/SHIP
Where:
  Fc epsilon R1/FcgammaRIIB/SHIP = complex of FcgammaRIIB (FCGR2B), Fc epsilon RI beta-chain (MS4A2), Fc epsilon RI alpha-chain (FCER1A), SHIP {active}, Fc epsilon RI gamma-chain (FCER1G)
Next: step 50

(49) Complex assembly
Inputs: p62DOK (DOK1) + RasGAP (RASA1)
Outputs: RasGAP/p62DOK {active}
Enzyme or catalyst: Glucocorticoid Dexamethasone | MKP1 (DUSP1) {active}
Where:
  RasGAP/p62DOK {active} = complex of p62DOK (DOK1) {active}, RasGAP (RASA1)
Evidence (PubMed): 15608142
Next: step 50

(50) Complex assembly
Inputs: RasGAP/p62DOK {active} + Fc epsilon R1/FcgammaRIIB/SHIP
Outputs: Fc epsilon R1/FcgammaRIIB/SHIP/RasGAP/p62DOK
Where:
  Fc epsilon R1/FcgammaRIIB/SHIP/RasGAP/p62DOK = complex of FcgammaRIIB (FCGR2B), p62DOK (DOK1) {active}, Fc epsilon RI alpha-chain (FCER1A), Fc epsilon RI beta-chain (MS4A2), SHIP {active}, RasGAP (RASA1), Fc epsilon RI gamma-chain (FCER1G)
Next: step 51

(51)
Inputs: RAF1
Outputs: RAF1 {active, O-phospho-L-threonine at 268}
Enzyme or catalyst: HRAS/GTP {active}
Inhibitors (-): Fc epsilon R1/FcgammaRIIB/SHIP/RasGAP/p62DOK
Next: step 52

(52)
Inputs: MEK1 (MAP2K1) + MEK2 (MAP2K2)
Outputs: MEK1 (MAP2K1) {active, O-phospho-L-serine at 218, O-phospho-L-serine at 222} + MEK2 (MAP2K2) {active, O-phospho-L-serine at 222, O-phospho-L-serine at 226}
Enzyme or catalyst: RAF1 {active, O-phospho-L-threonine at 268}
Next: step 53

(53)
Inputs: Erk2 (MAPK1) + Erk1 (MAPK3)
Outputs: Erk1 (MAPK3) {active, O-phospho-L-threonine at 202, O4'-phospho-L-tyrosine at 204} + Erk2 (MAPK1) {active, O-phospho-L-threonine at 185, O4'-phospho-L-tyrosine at 187}
Location: cytoplasm
Enzyme or catalyst: MEK1 (MAP2K1) {active, O-phospho-L-serine at 218, O-phospho-L-serine at 222} | MEK2 (MAP2K2) {active, O-phospho-L-serine at 222, O-phospho-L-serine at 226}
Next: step 54

(54)
Inputs: PLA2 Group 1B (PLA2G1B)
Outputs: PLA2 Group 1B (PLA2G1B) {active}
Enzyme or catalyst: Erk1 (MAPK3) {active, O-phospho-L-threonine at 202, O4'-phospho-L-tyrosine at 204} [cytoplasm] | Erk2 (MAPK1) {active, O-phospho-L-threonine at 185, O4'-phospho-L-tyrosine at 187} [cytoplasm]

(55)
Inputs: MKK4 (MAP2K4)
Outputs: MKK4 (MAP2K4) {active}
Enzyme or catalyst: MKK7 (MAP2K7)
Next: step 56

(56)
Inputs: Jnk1 (MAPK8)
Outputs: Jnk1 (MAPK8) {active, O-phospho-L-threonine at 183, O4'-phospho-L-tyrosine at 185}
Enzyme or catalyst: Btk {active, O4'-phospho-L-tyrosine at 222, O4'-phospho-L-tyrosine at 550} [plasma membrane] | MKK4 (MAP2K4) {active}
Evidence (PubMed): 9108083
Next: step 57

(57)
Inputs: JUN/FOS
Outputs: JUN/FOS {active, form 2}
Location: nucleus
Enzyme or catalyst: Jnk1 (MAPK8) {active, O-phospho-L-threonine at 183, O4'-phospho-L-tyrosine at 185} | Btk {active, O4'-phospho-L-tyrosine at 222, O4'-phospho-L-tyrosine at 550} [plasma membrane]
Inhibitors (-): Antigen/IgE/Fc epsilon R1/LYN/SYK {form 1}
Where:
  JUN/FOS = complex of Jun, Fos
  JUN/FOS {active, form 2} = complex of Jun, Fos
Evidence (PubMed): 9556577, 10903718

(58)
Inputs: S1P1 (S1PR1)
Outputs: S1P1 (S1PR1) {active}
Enzyme or catalyst: Sphingosine-1-phosphate
Next: positive regulation of cell migration

(59) Transport
Inputs: Ca2+
Outputs: Ca2+ [cytoplasm]
Enzyme or catalyst: Sphingosine-1-phosphate

Members (64): AKT1, BTK, CBL, CBLB, CHUK, DOK1, DUSP1, FCER1A, FCER1G, FCGR2B, FER, FOS, FYN, GAB2, GAD1, GRB2, HCLS1, HRAS, IGHE, IKBKB, IKBKG, ITK, JUN, LAT, LAT2, LCP2, LYN, MAP2K1, MAP2K2, MAP2K4, MAP2K7, MAP3K1, MAPK1, MAPK3, MAPK8, MS4A2, NFATC2, NFKB1, O00145, O75613, PAK2, PIK3CA, PIK3R1, PLA2G1B, PLA2G4A, PLCG1, PLD2, PLPP1, PRKCB, PRRT2, PTK2, PTPN11, PTPN13, PXN, RAF1, RASA1, RELA, S1PR1, SHC1, SOS1, SPHK1, SYK, VAV1, WIPF1